# Thioacetamide
KEGG compound C19302

Properties
- Formula: C2H5NS
- Exact mass: 75.0143
- Mol weight: 75.14

Cross-references
- CAS: 62-55-5
- PubChem: 124489974
